A compound

[Properties]
* Formula: C20H29N3O19P2
* Exact mass: 677.0871
* Mol weight: 677.40

[Reactions]
* Phosphoenolpyruvate + UDP-N-acetyl-alpha-D-glucosamine <=> this compound + Orthophosphate (R00660, EC 2.5.1.7)
* UDP-N-acetylmuramate + NAD+ <=> this compound + NADH + H+ (R03191, EC 1.3.1.98)
* UDP-N-acetylmuramate + NADP+ <=> this compound + NADPH + H+ (R03192, EC 1.3.1.98)

[Pathways]
* Amino sugar and nucleotide sugar metabolism (map00520)
* Peptidoglycan biosynthesis (map00550)
* Metabolic pathways (map01100)
* Biosynthesis of nucleotide sugars (map01250)

[Modules]
* UDP-MurNAc biosynthesis, Fru-6P => UDP-MurNAc (M00995)

This compound is UDP-N-acetyl-3-(1-carboxyvinyl)-D-glucosamine.
KEGG compound C04631
Also called: UDP-N-acetyl-3-O-(1-carboxyvinyl)-D-glucosamine; UDP-N-acetylglucosamine-3-O-pyruvateether; UDP-N-acetylglucosamine enolpyruvate; UDP-N-acetyl-3-O-(1-carboxyvinyl)-alpha-D-glucosamine

[Cross-references]
* CAS: 70222-94-5
* PubChem: 7220
* ChEBI: 68507
* KNApSAcK: C00019554
* PDB-CCD: EPU[PDBj]
* J-GLOBAL: J711.509A
